Cyclic AMP
organism not stated, Comparative Toxicogenomics Database, MeSH D000242

Cyclic AMP results in increased activity of protein:
- CFTR (PMID 12519749)

Cyclic AMP results in decreased activity of protein:
- TNF (PMID 7598686)

Interactions in context:
- ADCY1 protein results in increased abundance of Cyclic AMP (PMID 16914643)
- ADCY8 protein results in increased abundance of Cyclic AMP (PMID 16914643)
- Alprenolol inhibits the reaction [[Alprenolol binds to and results in increased activity of ADRB2 protein] which results in increased abundance of Cyclic AMP] (PMID 17718540)
- ICI 118551 inhibits the reaction [[ICI 118551 binds to and results in increased activity of ADRB2 protein] which results in increased abundance of Cyclic AMP] (PMID 17718540)
- [Isoproterenol binds to and results in increased activity of ADRB2 protein] which results in increased abundance of Cyclic AMP (PMID 17718540)
- Propranolol inhibits the reaction [[Terbutaline binds to and results in increased activity of ADRB2 protein] which results in increased abundance of Cyclic AMP] (PMID 17718540)
- [Terbutaline binds to and results in increased activity of ADRB2 protein] which results in increased abundance of Cyclic AMP (PMID 17480040, 17718540)
- [Dronabinol binds to CNR1 protein] which results in decreased abundance of Cyclic AMP (PMID 22851303)
- [Dronabinol binds to CNR2 protein] which results in decreased abundance of Cyclic AMP (PMID 22851303)
- Cyclic AMP analog inhibits the reaction [Cimetidine inhibits the reaction [EGFR protein results in increased phosphorylation of EGFR protein]] (PMID 17295779)
- F2 protein inhibits the reaction [Colforsin results in increased chemical synthesis of Cyclic AMP] (PMID 22207716)
- F2 protein results in decreased chemical synthesis of Cyclic AMP (PMID 22207716)
- Cyclic AMP affects the reaction [Dinoprostone results in decreased expression of FCER2 protein] (PMID 8131204)
- 1-Methyl-3-isobutylxanthine promotes the reaction [GCG protein results in increased abundance of Cyclic AMP] (PMID 7505685)
- GCG protein results in increased abundance of Cyclic AMP (PMID 7505685)
- Nicardipine promotes the reaction [GCG protein results in increased abundance of Cyclic AMP] (PMID 7505685)
- Nifedipine promotes the reaction [GCG protein results in increased abundance of Cyclic AMP] (PMID 7505685)
- [IFNG protein co-treated with TNF protein] inhibits the reaction [Isoproterenol results in increased abundance of Cyclic AMP] (PMID 9806674)
- Ketamine inhibits the reaction [[IFNG protein co-treated with TNF protein] inhibits the reaction [Isoproterenol results in increased abundance of Cyclic AMP]] (PMID 9806674)
- INS protein inhibits the reaction [Cyclic AMP results in increased expression of PCK1 mRNA] (PMID 10446394)
- [POMC protein alternative form binds to MC4R protein] which results in increased abundance of Cyclic AMP (PMID 23251400)
- PDE4B protein results in increased metabolism of and results in decreased activity of Cyclic AMP (PMID 18394866)
- PDE8B protein results in increased degradation of Cyclic AMP (PMID 20085714)
- [PDE8B protein results in increased degradation of Cyclic AMP] which affects the activity of Dopamine (PMID 20085714)
- Aluminum inhibits the reaction [PTH protein results in increased chemical synthesis of Cyclic AMP] (PMID 9626627)
- Aluminum promotes the reaction [Cholera Toxin promotes the reaction [PTH protein results in increased chemical synthesis of Cyclic AMP]] (PMID 9626627)
- Cholera Toxin promotes the reaction [PTH protein results in increased chemical synthesis of Cyclic AMP] (PMID 9626627)
- Pertussis Toxin inhibits the reaction [Aluminum inhibits the reaction [PTH protein results in increased chemical synthesis of Cyclic AMP]] (PMID 9626627)
- PTH protein results in increased chemical synthesis of Cyclic AMP (PMID 9626627)
- 2,2-(2-chlorophenyl-4'-chlorophenyl)acetic acid inhibits the reaction [SLCO1B1 protein results in increased uptake of Cyclic AMP analog] (PMID 25542188)
- SLCO1B1 protein results in increased uptake of Cyclic AMP analog (PMID 25542188)
- SLCO1B3 protein results in increased uptake of Cyclic AMP analog (PMID 25542188)
- dorsomorphin inhibits the reaction [Cyclic AMP results in increased expression of SOCS3] (PMID 23782265)

Effects on cell and tissue processes:
- ADRB1 protein promotes the reaction [Cyclic AMP results in increased apoptotic process], in Myocytes, Cardiac (PMID 12357106)
- [butaprost results in increased apoptotic process] which results in increased abundance of Cyclic AMP, in Hippocampus, Neurons (PMID 15234114)
- Cyclic AMP results in increased apoptotic process, in Myocytes, Cardiac (PMID 12357106)
- [Dinoprostone results in increased apoptotic process] which results in increased abundance of Cyclic AMP, in Hippocampus, Neurons (PMID 15234114)
- [Colforsin results in increased cAMP biosynthetic process] which results in increased abundance of Cyclic AMP (PMID 20217639)
- Medetomidine inhibits the reaction [[Colforsin results in increased cAMP biosynthetic process] which results in increased abundance of Cyclic AMP] (PMID 20217639)
- phenethylamine inhibits the reaction [Medetomidine inhibits the reaction [[Colforsin results in increased cAMP biosynthetic process] which results in increased abundance of Cyclic AMP]] (PMID 20217639)
- Phenylpropanolamine inhibits the reaction [Medetomidine inhibits the reaction [[Colforsin results in increased cAMP biosynthetic process] which results in increased abundance of Cyclic AMP]] (PMID 20217639)
- Synephrine inhibits the reaction [Medetomidine inhibits the reaction [[Colforsin results in increased cAMP biosynthetic process] which results in increased abundance of Cyclic AMP]] (PMID 20217639)
- celastrol inhibits the reaction [[[Colforsin co-treated with CNR2 protein] affects cAMP metabolic process] which results in increased abundance of Cyclic AMP], in HEK293 Cells (PMID 31901889)
- [[Colforsin co-treated with CNR2 protein] affects cAMP metabolic process] which results in increased abundance of Cyclic AMP, in HEK293 Cells (PMID 31901889)
- Cyclic AMP analog inhibits the reaction [Cimetidine inhibits the reaction [EGF protein results in increased cell population proliferation]], in Liver, Cell Line, Tumor (PMID 17295779)
- Cyclic AMP inhibits the reaction [TNF protein results in decreased cell population proliferation], in Cell Line, Tumor (PMID 7598686)
- Cyclic AMP affects the reaction [Norepinephrine results in increased glycogen catabolic process] (PMID 7513838)
- Cyclic AMP affects the reaction [Dinoprostone results in decreased lymphocyte activation], in B-Lymphocytes (PMID 8131204)
- Cyclic AMP affects positive regulation of translation (PMID 6191449)
- Cyclic AMP affects the reaction [Dinoprostone results in decreased regulation of cell size], in B-Lymphocytes (PMID 8131204)
